Candidate Homo sapiens genes, from OCR of the figure and alias matching: AMT, ATM, ATR, ADA

Caption: Schematic illustration of the differentially expressed genes mapped in p53 signalling pathway, which are upregulated after radiation exposure (highlighted in red).
Paper: Exploring the differentially expressed genes in human lymphocytes upon response to ionizing radiation: a network biology approach. Tamizh Selvan Gnana Sekaran, et al. Radiat Oncol J. 2021 Mar;39(1):48-60. PMC8024183, Fig. 7
Pathway figure: The differentially expressed genes mapped in p53 signalling pathway, which are upregulated after radiation exposure (highlighted in red)
